EC 2.7.7.2: FAD synthetase (BRENDA) (part 2 of 3)
Reaction: ATP + FMN = diphosphate + FAD

Marcuello, C.; Arilla-Luna, S.; Medina, M.; Lostao, A. Detection of a quaternary organization into dimer of trimers of Corynebacterium ammoniagenes FAD synthetase at the single-molecule level and at the in cell level (2013), Biochim. Biophys. Acta, 1834, 665-676.
Organisms: Corynebacterium ammoniagenes
Protein: ribF (Q59263)
Substrates and products: ATP + FMN -> diphosphate + FAD
Subunits: x * 38000, estimated from amino acid sequence; x * 40000-41000, SDS-PAGE
Molecular weight: 38000 Da (x * 38000, estimated from amino acid sequence)
Cloning: expressed in Escherichia coli BL21(DE3) cells
Purification: DEAE-cellulose column chromatography, phenyl Sepharose column chromatography, and Sephacryl S-200 gel filtration
Names used: FADS

Serrano, A.; Frago, S.; Herguedas, B.; Martinez-Julvez, M.; Velazquez-Campoy, A.; Medina, M. Key residues at the riboflavin kinase catalytic site of the bifunctional riboflavin kinase/FMN adenylyltransferase from Corynebacterium ammoniagenes (2013), Cell Biochem. Biophys., 65, 57-68.
Organisms: Corynebacterium ammoniagenes
Substrates and products: ATP + FMN -> diphosphate + FAD
KM: 0.00088 mM for FMN (mutant enzyme E268A, at 37°C in 20 mM PIPES pH 7.0, 10 mM MgCl2); 0.00088 mM for FMN (mutant enzyme T208D, at 37°C in 20 mM PIPES pH 7.0, 10 mM MgCl2); 0.00095 mM for FMN (mutant enzyme T208A, at 37°C in 20 mM PIPES pH 7.0, 10 mM MgCl2); 0.00117 mM for FMN (mutant enzyme E268D, at 37°C in 20 mM PIPES pH 7.0, 10 mM MgCl2); 0.00119 mM for FMN (wild type enzyme, at 37°C in 20 mM PIPES pH 7.0, 10 mM MgCl2); 0.00823 mM for FMN (mutant enzyme N210A, at 37°C in 20 mM PIPES pH 7.0, 10 mM MgCl2); 0.01501 mM for FMN (mutant enzyme N210D, at 37°C in 20 mM PIPES pH 7.0, 10 mM MgCl2); 0.03568 mM for ATP (wild type enzyme, at 37°C in 20 mM PIPES pH 7.0, 10 mM MgCl2); 0.0382 mM for ATP (mutant enzyme T208D, at 37°C in 20 mM PIPES pH 7.0, 10 mM MgCl2); 0.0387 mM for ATP (mutant enzyme E268D, at 37°C in 20 mM PIPES pH 7.0, 10 mM MgCl2); 0.04537 mM for ATP (mutant enzyme T208A, at 37°C in 20 mM PIPES pH 7.0, 10 mM MgCl2); 0.04647 mM for ATP (mutant enzyme E268A, at 37°C in 20 mM PIPES pH 7.0, 10 mM MgCl2); 0.04704 mM for ATP (mutant enzyme N210A, at 37°C in 20 mM PIPES pH 7.0, 10 mM MgCl2); 0.07667 mM for ATP (mutant enzyme N210D, at 37°C in 20 mM PIPES pH 7.0, 10 mM MgCl2)
kcat/KM: 3.8 mM-1 s-1 for ATP (mutant enzyme N210D, at 37°C in 20 mM PIPES pH 7.0, 10 mM MgCl2); 4.3 mM-1 s-1 for ATP (mutant enzyme N210A, at 37°C in 20 mM PIPES pH 7.0, 10 mM MgCl2); 7.3 mM-1 s-1 for ATP (mutant enzyme E268A, at 37°C in 20 mM PIPES pH 7.0, 10 mM MgCl2); 7.7 mM-1 s-1 for ATP (mutant enzyme T208A, at 37°C in 20 mM PIPES pH 7.0, 10 mM MgCl2); 8 mM-1 s-1 for ATP (wild type enzyme, at 37°C in 20 mM PIPES pH 7.0, 10 mM MgCl2); 8.2 mM-1 s-1 for ATP (mutant enzyme E268D, at 37°C in 20 mM PIPES pH 7.0, 10 mM MgCl2); 8.5 mM-1 s-1 for ATP (mutant enzyme T208D, at 37°C in 20 mM PIPES pH 7.0, 10 mM MgCl2); 19.7 mM-1 s-1 for FMN (mutant enzyme N210D, at 37°C in 20 mM PIPES pH 7.0, 10 mM MgCl2); 24.8 mM-1 s-1 for FMN (mutant enzyme N210A, at 37°C in 20 mM PIPES pH 7.0, 10 mM MgCl2); 238.3 mM-1 s-1 for FMN (wild type enzyme, at 37°C in 20 mM PIPES pH 7.0, 10 mM MgCl2); 270.2 mM-1 s-1 for FMN (mutant enzyme E268D, at 37°C in 20 mM PIPES pH 7.0, 10 mM MgCl2); 365.7 mM-1 s-1 for FMN (mutant enzyme T208D, at 37°C in 20 mM PIPES pH 7.0, 10 mM MgCl2); 369.2 mM-1 s-1 for FMN (mutant enzyme T208A, at 37°C in 20 mM PIPES pH 7.0, 10 mM MgCl2); 386 mM-1 s-1 for FMN (mutant enzyme E268A, at 37°C in 20 mM PIPES pH 7.0, 10 mM MgCl2)
Variants: E268A (the mutant shows increased catalytic efficiency for FMN and reduced catalytic efficiency for ATP compared to the wild type enzyme); E268D (the mutant shows about wild type catalytic efficiencies for ATP and FMN); N210A (the mutant shows strongly reduced catalytic efficiencies for FMN and ATP compared to the wild type enzyme); N210D (the mutant shows strongly reduced catalytic efficiencies for FMN and ATP compared to the wild type enzyme); T208A (the mutant shows increased catalytic efficiency for FMN and reduced catalytic efficiency for ATP compared to the wild type enzyme); T208D (the mutant shows increased catalytic efficiency for FMN and increased catalytic efficiency for ATP compared to the wild type enzyme)
Crystal structure: mutant enzyme E268D, hanging drop vapor diffusion method
Cloning: expressed in Escherichia coli
Names used: ATP:FMN adenylyltransferase; FADS; FMNAT

Torchetti, E.; Bonomi, F.; Galluccio, M.; Gianazza, E.; Giancaspero, T.; Iametti, S.; Indiveri, C.; Barile, M. Human FAD synthase (isoform 2): A component of the machinery that delivers FAD to apo-flavoproteins (2011), FEBS J., 278, 4435-4449.
Organisms: Homo sapiens
Protein: FLAD1 (Q8NFF5)
Substrates and products: ATP + FMN <=> diphosphate + FAD; diphosphate + FAD <=> ATP + FMN (low reaction rate)
Metals and ions: Ca2+ (Ca2+ gives maximum FAD synthesis equal to 62% of that measured with Mg2+); Co2+ (in the presence of about 0.5 mM Co2+, the activity is almost equal to that measured with Mg2+); Mg2+ (MgCl2 is strictly required for both the synthetic and diphosphorolytic activity, FAD synthesis is abolished in the absence of MgCl2); Mn2+ (Mn2+ gives maximum FAD synthesis equal to 77% of that measured with Mg2+)
Inhibitors (-): GDP (competitive inhibition); GTP (uncompetitive inhibition); Urea (the enzymatic activity of isoform FADS2 decreases dramatically at increasing urea concentration, with a mid-point for activity loss at 2.1 m urea)
Ki: 1.8 mM for GTP (at 37°C, in 50 mM Tris-HCl, pH 7.5); 2.5 mM for GDP (at 37°C, in 50 mM Tris-HCl, pH 7.5)
KM: 0.00035 mM for FMN (at 37°C, in 50 mM Tris-HCl, pH 7.5); 0.0153 mM for ATP (at 37°C, in 50 mM Tris-HCl, pH 7.5)
kcat: 0.078 s-1 for FMN (at 37°C, in 50 mM Tris-HCl, pH 7.5)
Localisation: cytosol
Subunits: x * 56537, isoform FADS2, calculated from amino acid sequence; x * 57000, isoform FADS2, SDS-PAGE
Molecular weight: 56537 Da (x * 56537, isoform FADS2, calculated from amino acid sequence); 57000 Da (x * 57000, isoform FADS2, SDS-PAGE)
pH optimum: 7
Temperature optimum: 60 °C
pI: 5.66 (isoelectric focusing); 6 (calculated from amino acid sequence)
Cloning: His6-tagged enzyme is expressed in Escherichia coli Rosetta (DE3) cells
Purification: Ni2+-chelating column chromatography and hydroxyapatite column chromatography
Names used: FADS2 (isoform)

Leulliot, N.; Blondeau, K.; Keller, J.; Ulryck, N.; Quevillon-Cheruel, S.; van Tilbeurgh, H. Crystal structure of yeast FAD synthetase (Fad1) in complex with FAD (2010), J. Mol. Biol., 398, 641-646.
Organisms: Saccharomyces cerevisiae
Protein: FAD1 (P38913)
Substrates and products: ATP + FMN -> diphosphate + FAD
Crystal structure: in complex with FAD, hanging drop vapor diffusion method
Names used: Fad1; FADS

Herguedas, B.; Martinez-Julvez, M.; Frago, S.; Medina, M.; Hermoso, J.A. Oligomeric state in the crystal structure of modular FAD synthetase provides insights into its sequential catalysis in prokaryotes (2010), J. Mol. Biol., 400, 218-230.
Organisms: Corynebacterium ammoniagenes
Substrates and products: ATP + FMN <=> diphosphate + FAD; diphosphate + FAD <=> ATP + FMN; FAD synthetase presents two catalytic modules, a C-terminus with ATP-riboflavin kinase activity and an N-terminus with ATP-flavin mononucleotide adenylyltransferase activity
Metals and ions: Mg2+ (required)
KM: 0.0054 mM for FMN (FADS monomer, 10 mM MgCl2 in 50 mM TrisHCl (pH 8.0), at 37°C); 0.0311 mM for FMN (FADS trimer, 10 mM MgCl2 in 50 mM TrisHCl (pH 8.0), at 37°C); 0.0435 mM for ATP (FADS trimer, 10 mM MgCl2 in 50 mM TrisHCl (pH 8.0), at 37°C); 0.079 mM for ATP (FADS monomer, 10 mM MgCl2 in 50 mM TrisHCl (pH 8.0), at 37°C)
kcat: 0.047 s-1 for FMN (FADS trimer, 10 mM MgCl2 in 50 mM TrisHCl (pH 8.0), at 37°C); 0.33 s-1 for FMN (FADS monomer, 10 mM MgCl2 in 50 mM TrisHCl (pH 8.0), at 37°C)
kcat/KM: 0.0311 mM-1 s-1 for FMN (FADS trimer, 10 mM MgCl2 in 50 mM TrisHCl (pH 8.0), at 37°C); 1.1 mM-1 s-1 for ATP (FADS trimer, 10 mM MgCl2 in 50 mM TrisHCl (pH 8.0), at 37°C); 4.2 mM-1 s-1 for ATP (FADS monomer, 10 mM MgCl2 in 50 mM TrisHCl (pH 8.0), at 37°C); 61.7 mM-1 s-1 for FMN (FADS monomer, 10 mM MgCl2 in 50 mM TrisHCl (pH 8.0), at 37°C)
Subunits: hexamer (x-ray crystallography)
Purification: phenyl Sepharose column chromatography and DEAE-cellulose column chromatography
Names used: ATP-FMN adenylyltransferase; FADS; FMNAT

Herguedas, B.; Lans, I.; Sebastian, M.; Hermoso, J.A.; Martinez-Julvez, M.; Medina, M. Structural insights into the synthesis of FMN in prokaryotic organisms (2015), Acta Crystallogr. Sect. D, 71, 2526-2542.
Organisms: Corynebacterium ammoniagenes
Protein: ribF (Q59263) (gene ribF)
Natural substrates and products: ATP + FMN -> diphosphate + FAD; bifunctional FAD synthetase exhibiting both the activities of FAD synthetase, EC 2.7.7.2, and riboflavin kinase, EC 2.7.1.26
Cofactors: ATP (the ADP/ATP-binding pocket is closed in the ligand-free structure, structure overview. The ADP molecule establishes hydrogen bonds to residues located in L1c-FlapI: Gly196, Gly198 and Gly201 interact with the alpha- and beta-phosphates of ADP, whereas Pro207 and Thr208 (both belonging to the PTAN motif) form several hydrogen bonds via side-chain and main-chain atoms)
Metals and ions: Ca2+ (can substitute for Mg2+); Mg2+ (required)
Function: evolution (whereas the N-terminal module of FADS lacks structural homology to eukaryotic FMNATs, the kinase module is homologous to monofunctional RFKs); molecular dynamics simulations of riboflavin kinase domain bound to FMN, ADP, and Mg2+, structure-function analysis, flavin-binding site structure in the RFK module of CaFADS, overview; physiological function (the essential cofactors of flavoproteins and flavoenzymes, flavin mononucleotide (FMN) and flavin adenine dinucleotide (FAD), are synthesized from riboflavin in two sequential reactions: riboflavin phosphorylation is catalysed by an ATP-riboflavin kinase (RFK, EC 2.7.1.26) to produce FMN, which can be then converted to FAD by an FMN:ATP adenylyltranferase (FMNAT, EC 2.7.7.2). Bacteria contain a single bifunctional polypeptide called FAD synthetase (FADS))
Subunits: hexamer (dimer-of-trimers organization with the catalytic sites of two modules of neighbouring protomers approaching each other)
Crystal structure: purified recombinant DELTA(1-182)CaFADS module in binary complex with ADP-Ca2+ and in ternary complex with FMN-ADP-Mg2+, mixing of 0.002 ml of 7.5-10 mg/ml protein in 20 mM Tris-HCl, pH 8.0, 150 mM NaCl, 1 mM MgCl2, 1mM FMN and/or 1 mM ADP, with 0.002 ml of reservoir solution containing 10-14% PEG 8000, 20% glycerol, 0.1 M MES-NaOH pH 6.5, 200 mM CaCl2 for the binary complex, or with 0.002 ml of reservoir solution containing 26-30% PEG 4000, 200 mM Li2SO4, 100 mM sodium acetate, pH 5.0, as well as 0.002 ml of 1 M NaI solution, for the ternary complex, X-ray diffraction structure determination and analysis at 1.65-2.15 A resolution, modelling
Cloning: gene ribF, individual expression of the riboflavin kinase, RFK, module of enzyme FAD synthetase, FADS, i.e. DELTA(1-182)CaFADS, in Escherichia coli strain BL21(DE3)
Purification: recombinant RFK module of enzyme FADS, DELTA(1-182)CaFADS, from Escherichia coli strain BL21(DE3)
Names used: FADS; FMN:ATP adenylyltransferase; FMNAT

Huerta, C.; Grishin, N.V.; Zhang, H. The super mutant of yeast FMN adenylyltransferase enhances the enzyme turnover rate by attenuating product inhibition (2013), Biochemistry, 52, 3615-3617.
Organisms: [Candida] glabrata
Protein: FMNAT (Q6FNA9)
Reaction and mechanism: ATP + FMN = diphosphate + FAD (product release may be the rate-limiting step of the reaction)
Natural substrates and products: ATP + FMN -> diphosphate + FAD; bifunctional FAD synthetase exhibiting both the activities of FAD synthetase, EC 2.7.7.2, and riboflavin kinase, EC 2.7.1.26
Substrates and products: the flavin motif is involved in flavin ligand binding, role of active site residues in the catalytic mechanism, overview. The isoalloxazine ring is sandwiched between the indole ring of Trp184 and the planar guanidinium group of Arg189, while the hydrophilic pyrimidine ring forms two specific hydrogen bonds between its C4 carbonyl and the main chain amide of Asp181, and between its N3 amide and the side chain of Asp181, respectively. Residues Asn62, Asp66, Asp168, and Arg297 interact either with ATP phosphate groups, or to coordinate the catalytic Mg2+ ion either directly or indirectly through water molecules. Arg297 might be involved in the interaction with the phosphate groups of both substrates, and helps in their positioning for the nucleophilic attack in the adenylyltransfer reaction
Cofactors: ATP (residues Asn62, Asp66, Asp168, and Arg297 interact either with ATP phosphate groups, or coordinate the catalytic Mg2+ ion either directly or indirectly through water moleculese)
Metals and ions: Mg2+ (required, the interaction with the two Mg2+ ion coordinating waters by Asp168 is important for the catalytic activity of the enzym. Residues Asn62, Asp66, Asp168, and Arg297 interact either with ATP phosphate groups, or coordinate the catalytic Mg2+ ion either directly or indirectly through water moleculese)
Inhibitors (-): FAD (product inhibition, wild-type enzyme FMNAT is strongly inhibited by FAD, whereas D181A mutant enzyme has an attenuated product inhibition)
Ki: 0.01 mM for FAD (versus ATP, pH and temperature not specified in the publication, wild-type enzyme); 0.012 mM for FAD (versus FMN, pH and temperature not specified in the publication, wild-type enzyme)
KM: steady-state kinetic analysis of wild-type and mutant enzymes. The enzyme from Candida glabrata apparently binds its substrates with high affinity, but the overall turnover rate is very slow due to product inhibition; 0.0005 mM for FMN (pH and temperature not specified in the publication, mutant N62A); 0.001 mM for FMN (pH and temperature not specified in the publication, wild-type enzyme); 0.0011 mM for FMN (pH and temperature not specified in the publication, mutant N62S); 0.0015 mM for FMN (pH and temperature not specified in the publication, mutant D181A); 0.0023 mM for FMN (pH and temperature not specified in the publication, mutant R300A); 0.003 mM for FMN (pH and temperature not specified in the publication, mutant R297A); 0.0071 mM for FMN (pH and temperature not specified in the publication, mutant D168A); 0.0093 mM for FMN (pH and temperature not specified in the publication, mutant R297A/R300A); 0.1994 mM for FMN (pH and temperature not specified in the publication, mutant W184A)
kcat: 0.01 s-1 for FMN (pH and temperature not specified in the publication, mutant R300A); 0.012 s-1 for FMN (pH and temperature not specified in the publication, mutant R297A/R300A); 0.017 s-1 for FMN (pH and temperature not specified in the publication, mutant D168A); 0.017 s-1 for FMN (pH and temperature not specified in the publication, mutant N62S); 0.042 s-1 for FMN (pH and temperature not specified in the publication, mutant N62A); 0.089 s-1 for FMN (pH and temperature not specified in the publication, wild-type enzyme); 0.21 s-1 for FMN (pH and temperature not specified in the publication, mutant R297A); 0.26 s-1 for FMN (pH and temperature not specified in the publication, mutant W184A); 0.88 s-1 for FMN (pH and temperature not specified in the publication, mutant D181A)
Function: evolution (eukaryotic FMNAT is related to phosphoadenosine phosphosulfate (PAPS) reductase family proteins and contains a core domain with a modified Rossman-fold topology and a C-terminal extension); physiological function (flavocoenzymes, including flavin mononucleotide (FMN) and flavin adenine dinucleotide (FAD), are versatile redox cofactors involved in many fundamental cellular processes in all living organisms. FAD is synthesized from riboflavin obtained from the diet via two enzymatic steps catalyzed by riboflavin kinase (RFK, EC 2.7.1.26) and essential FMN adenylyltransferase (FMNAT,EC 2.7.7.2). Phosphorylation of riboflavin by RFK is crucial for specific absorption of the vitamin and is the physiologically rate-limiting step in the biosynthesis of flavocoenzymes, whereas product (FAD) feedback inhibition is observed for mammalian FMNAT, suggesting that biosynthesis of FAD is also regulated at the FMNAT reaction step)
Variants: D168A (site-directed mutagenesis, the mutant shows altered kinetics compared to the wild-type enzyme); D181A (site-directed mutagenesis, the mutant shows reduced sensitivity to inhibition by FAD compared to the wild-type enzyme and has a much faster turnover rate than the wild-type enzyme); D66A (site-directed mutagenesis, inactive mutant); N62A (site-directed mutagenesis, the mutant shows altered kinetics compared to the wild-type enzyme); N62S (site-directed mutagenesis, the mutant shows altered kinetics compared to the wild-type enzyme); R297A (site-directed mutagenesis, the mutant shows a 2fold increased activity compared to the wild-type enzyme); R297A/R300A (site-directed mutagenesis, the mutant shows altered kinetics compared to the wild-type enzyme); R300A (site-directed mutagenesis, the mutant shows 93% reduced activity compared to the wild-type enzyme); W184A (site-directed mutagenesis, the mutant shows altered kinetics compared to the wild-type enzyme)
Subunits: the enzyme contains a core domain with a modified Rossman-fold topology and a C-terminal extension. The substrate binding and catalytic site is located at the interface of the two domains
Names used: FMN adenylyltransferase; FMNAT

Serrano, A.; Sebastian, M.; Arilla-Luna, S.; Baquedano, S.; Pallares, M.C.; Lostao, A.; Herguedas, B.; Velazquez-Campoy, A.; Martinez-Julvez, M.; Medina, M. Quaternary organization in a bifunctional prokaryotic FAD synthetase: Involvement of an arginine at its adenylyltransferase module on the riboflavin kinase activity (2015), Biochim. Biophys. Acta, 1854, 897-906.
Organisms: Corynebacterium ammoniagenes
Protein: ribF (Q59263)
Natural substrates and products: ATP + FMN -> diphosphate + FAD; bifunctional FAD synthetase exhibiting both the activities of FAD synthetase, EC 2.7.7.2, and riboflavin kinase, EC 2.7.1.26
Cofactors: ATP
Metals and ions: Mg2+ (required)
KM: MichaelisMenten model; 0.00038 mM for FMN (pH 7.0, 25°C, recombinant mutant R66E); 0.00069 mM for FMN (pH 7.0, 25°C, recombinant mutant R66A); 0.0101 mM for FMN (pH 7.0, 25°C, recombinant wild-type enzyme); 0.0158 mM for ATP (pH 7.0, 25°C, recombinant mutant R66A); 0.0224 mM for ATP (pH 7.0, 25°C, recombinant wild-type enzyme); 0.0311 mM for ATP (pH 7.0, 25°C, recombinant mutant R66E)
kcat: 0.0758 s-1 for ATP (pH 7.0, 25°C, recombinant mutant R66E); 0.0758 s-1 for FMN (pH 7.0, 25°C, recombinant mutant R66E); 0.0917 s-1 for ATP (pH 7.0, 25°C, recombinant wild-type enzyme); 0.0917 s-1 for FMN (pH 7.0, 25°C, recombinant wild-type enzyme); 0.142 s-1 for ATP (pH 7.0, 25°C, recombinant mutant R66A); 0.142 s-1 for FMN (pH 7.0, 25°C, recombinant mutant R66A)
kcat/KM: 2.3 mM-1 s-1 for ATP (pH 7.0, 25°C, recombinant mutant R66E); 4.17 mM-1 s-1 for ATP (pH 7.0, 25°C, recombinant wild-type enzyme); 9 mM-1 s-1 for FMN (pH 7.0, 25°C, recombinant wild-type enzyme); 9 mM-1 s-1 for ATP (pH 7.0, 25°C, recombinant mutant R66A); 196.7 mM-1 s-1 for FMN (pH 7.0, 25°C, recombinant mutant R66E); 205 mM-1 s-1 for FMN (pH 7.0, 25°C, recombinant mutant R66A)
Function: residue E268 is the catalytic base of the kinase reaction. The salt bridge between E268 at the RFK site and R66 at the FMNAT-module is important for the riboflavinkinase activity. Cross-talk between the RFK- and FMNAT-modules of neighboring protomers in the CaFADS enzyme, and participation of R66 in the modulation of the geometry of the RFK active site during catalysis
Variants: R66A (site-directed mutagenesis, R66A CaFADS shows a considerable increase in the amount of oligomeric species); R66E (site-directed mutagenesis, R66E CaFADS shows a considerable increase in the amount of oligomeric species); R66X (point mutations at R66 have only mild effects on ligand binding and kinetic properties of the FMNAT-module (where R66 is located), but considerably impair the RFK activity turnover. Substitutions of R66 also modulate the ratio between monomeric and oligomeric species and modify the quaternary arrangement observed by single-molecule methods)
Subunits: prokaryotic FAD synthetases (FADSs) are bifunctional enzymes composed of two modules, the C-terminal module with ATP:riboflavin kinase (RFK) activity, and the N-terminus with ATP:FMN adenylyltransferase (FMNAT) activity; oligomer (the enzyme forms transient oligomers during catalysis stabilized by several interactions between the RFK and FMNAT sites from neighboring protomers, which otherwise are separated in the monomeric enzyme)
pH optimum: 7 (assay at)
Temperature optimum: 25-37 °C (assay at)
Crystal structure: purified recombinant enzyme mutant R66A and R66E, mixing of equal volumes of 10 mg/ml protein in 20mMTris/HCl, pH 8.0, and 1 mM DTT, with reservoir solution containing 1.5 M Li2SO4, 0.1 M HEPES/NaOH, pH 7.5, X-ray diffraction structure determination and analysis, molecular replacment and modelling using the native CaFADS structure, PDB ID 2X0K, as search model
Cloning: gene ribF, recombinant expression of wild-type and mutant enzymes in Escherichia coli strain BL21(DE3)
Purification: recombinant wild-type and mutant enzymes from Escherichia coli strain BL21(DE3) by ammonium sulfate fractionation, hydrophobic interaction and ion exchange chromatography, followed by dialysis
Names used: FADS; FMNAT

Giancaspero, T.A.; Busco, G.; Panebianco, C.; Carmone, C.; Miccolis, A.; Liuzzi, G.M.; Colella, M.; Barile, M. FAD synthesis and degradation in the nucleus create a local flavin cofactor pool (2013), J. Biol. Chem., 288, 29069-29080.
Organisms: Rattus norvegicus, Rattus norvegicus Wistar
Protein: Flad1 (D4A4P4) [Rattus norvegicus, Rattus norvegicus Wistar]
Natural substrates and products: ATP + FMN -> diphosphate + FAD [Rattus norvegicus, Rattus norvegicus Wistar]
Cofactors: ATP [Rattus norvegicus]
Metals and ions: Mg2+ (required) [Rattus norvegicus]
Function: metabolism (the enzyme catalyzes the last step in the metabolic pathway producing FAD, redox cofactor ensuring the activity of many flavoenzymes mainly located in mitochondria but also relevant for nuclear redox activities) [Rattus norvegicus]; physiological function (the enzyme catalyzes the last step in the metabolic pathway producing FAD, redox cofactor ensuring the activity of many flavoenzymes mainly located in mitochondria but also relevant for nuclear redox activities) [Rattus norvegicus]
Localisation: cytosol [Rattus norvegicus]; mitochondrion [Rattus norvegicus]; subcellular localization analysis of the enzyme, overview [Rattus norvegicus]; nucleus (existence of FAD synthesizing and hydrolyzing activities involved in maintaining FAD homeostasis in isolated rat liver nuclei, overview) [Rattus norvegicus]
Source tissue: fibroblast [Rattus norvegicus]; INS-1E cell [Rattus norvegicus]; insulinoma cell [Rattus norvegicus]; liver [Rattus norvegicus]; myocyte [Rattus norvegicus]
pH optimum: 7.5 (assay at) [Rattus norvegicus]
Temperature optimum: 37 °C (assay at) [Rattus norvegicus]
Purification: partially by subcellular fractionation and nucleus preparation [Rattus norvegicus]
Names used: FAD synthase [Rattus norvegicus]; FADS [Rattus norvegicus]

Iamurri, S.M.; Daugherty, A.B.; Edmondson, D.E.; Lutz, S. Truncated FAD synthetase for direct biocatalytic conversion of riboflavin and analogs to their corresponding flavin mononucleotides (2013), Protein Eng. Des. Sel., 26, 791-795.
Organisms: Corynebacterium ammoniagenes
Protein: ribF (Q59263) (gene ribF)
Natural substrates and products: ATP + FMN -> diphosphate + FAD (engineered mutant); bifunctional FAD synthetase exhibiting both the activities of FAD synthetase, EC 2.7.7.2, and riboflavin kinase, EC 2.7.1.26
Substrates and products: the engineered FAD synthetase from Corynebacterium ammoniagenes with deleted N-terminal adenylation domain is a biocatalyst that is stable and efficient for direct and quantitative phosphorylation of riboflavin and riboflavin analogues to their corresponding FMN cofactors at preparative-scale, method evaluation, overview
Cofactors: ATP
Metals and ions: Mg2+ (required)
Variants: engineering of the FAD synthetase from Corynebacterium ammoniagenes by deleting its N-terminal adenylation domain leads to a biocatalyst that is stable and efficient for direct and quantitative phosphorylation of riboflavin and riboflavin analogues to their corresponding FMN cofactors at preparative-scale. Deletion of the N-terminal adenosyl transfer domain in the truncated C-terminal RF kinase domain, tcRFK, variants results in a drop in the TM value from 40°C (parental CaFADS) to 35°C for tcRFK. Addition of the C-terminal poly-His tag further reduces the TM to 30°C, presumably due to the conformationally flexible tail formed by the extra amino acids
Subunits: monomer (x * 16600, recombinant truncated C-terminal RF kinase domain, SDS-PAGE)
Molecular weight: the elution profile of full-length FADS shows two characteristic peaks at molecular weights corresponding to its monomeric and trimeric forms, while the tcRFK elutes as a single peak at an estimated molecular weight of 16.6 kDa, consistent with monomeric enzyme; 16600 Da (recombinant truncated C-terminal RF kinase domain, gel filtration)
Cloning: recombinant expression of C-terminally poly-His-tagged N-terminally truncated mutant in Escherichia coli
Purification: recombinant C-terminally poly-His-tagged N-terminally truncated mutant_187-338 from Escherichia coli by ion exchange chromatography and gel filtration
Application: synthesis (the enzyme is used for the preparation of flavin mononucleotide (FMN) and FMN analogues from their corresponding riboflavin precursors, which is performed in a two-step procedure. After initial enzymatic conversion of riboflavin to FAD by the bifunctional FAD synthetase, the adenyl moiety of FAD is hydrolyzed with snake venom phosphodiesterase to yield FMN. The engineered FAD synthetase from Corynebacterium ammoniagenes with deleted N-terminal adenylation domain is a biocatalyst that is stable and efficient for direct and quantitative phosphorylation of riboflavin and riboflavin analogues to their corresponding FMN cofactors at preparative-scale)
Names used: FADS

Sebastian, M.; Serrano, A.; Velazquez-Campoy, A.; Medina, M. Kinetics and thermodynamics of the protein-ligand interactions in the riboflavin kinase activity of the FAD synthetase from Corynebacterium ammoniagenes (2017), Sci. Rep., 7, 7281 .
Organisms: Corynebacterium ammoniagenes
Protein: ribF (Q59263) (bifunctional riboflavin kinase/FMN adenylyltransferase, cf. EC 2.7.1.26)
Substrates and products: ATP + FMN -> diphosphate + FAD
Metals and ions: Mg2+ (Mg2+ and the concerted fit of substrates are required to achieve a catalytically competent geometry)
Inhibitors (-): ADP; FMN
Ki: 0.0014 mM for FMN (pH 7.0, 25°C); 0.017 mM for ADP (pH 7.0, 25°C)
KM: 0.04 mM for ATP (pH 7.0, 25°C)
kcat: 2.17 s-1 for FMN (pH 7.0, 25°C)
Function: physiological function (in a truncated FADS variant consisting in the isolated C-terminal ATP:riboflavin kinase RFK module, RFK activity is similar to that of the full-length enzyme. Inhibition of the RFK activity by the RF substrate is independent of the FMN:ATP adenylyltransferase module, and FMN production, in addition to being inhibited by an excess of riboflavin, is also inhibited by both of the reaction products. Mg2+ and the concerted fit of substrates are required to achieve a catalytically competent geometry)

Leone, P.; Galluccio, M.; Brizio, C.; Barbiroli, A.; Iametti, S.; Indiveri, C.; Barile, M. The hidden side of the human FAD synthase 2 (2019), Int. J. Biol. Macromol., 138, 986-995 .
Organisms: Homo sapiens
Substrates and products: ATP + FMN <=> diphosphate + FAD; diphosphate + FAD <=> ATP + FMN; enzyme contains an N-terminal molybdopterin-binding resembling domain with FAD hydrolytic activity in presence of both Co2+ and chemical mercurial reagents
Metals and ions: Co2+ (Co2+ induces FAD hydrolysis, which is strongly stimulated in the presence of K+, K0.5 value is 0.035 mM); K+ (stimulates Co2+-induced FAD hydrolysis, K0.5 value 7.2)
Activators (+): reduced glutathione (stimulates FAD hydrolysis)
Inhibitors (-): KI (inhibits FAD hydrolysis); NADH (inhibits FAD hydrolysis)
pH optimum: 7.5 (hydrolysis of FAD)
Names used: FADS2

Arilla-Luna, S.; Serrano, A.; Medina, M. Specific features for the competent binding of substrates at the FMN adenylyltransferase site of FAD synthase from Corynebacterium ammoniagenes (2019), Int. J. Mol. Sci., 20, 5083 .
Organisms: Corynebacterium ammoniagenes
Protein: ribF (Q59263)
Substrates and products: ATP + FMN -> diphosphate + FAD
Variants: L98A (mutation totally prevents the binding of FMN and/or FAD. Residues P56, P58 and L98 shape the isoalloxazine site to place the FMN- and FAD-reacting phosphates in optimal geometry for catalysis); L98K (mutation totally prevents the binding of FMN and/or FAD. Residues P56, P58 and L98 shape the isoalloxazine site to place the FMN- and FAD-reacting phosphates in optimal geometry for catalysis); L98W (residues P56, P58 and L98 shape the isoalloxazine site to place the FMN- and FAD-reacting phosphates in optimal geometry for catalysis); P56A/P58A (variant exhibits lower KdATP values and altered thermodynamic profile for ATP binding. Residues P56, P58 and L98 shape the isoalloxazine site to place the FMN- and FAD-reacting phosphates in optimal geometry for catalysis); P56W (variant exhibits lower KdATP values and altered thermodynamic profile for ATP binding. Residues P56, P58 and L98 shape the isoalloxazine site to place the FMN- and FAD-reacting phosphates in optimal geometry for catalysis); P58W (residues P56, P58 and L98 shape the isoalloxazine site to place the FMN- and FAD-reacting phosphates in optimal geometry for catalysis)

Serrano, A.; Arilla-Luna, S.; Medina, M. Insights into the fmnat active site of FAD synthase Aromaticity is essential for flavin binding and catalysis (2020), Int. J. Mol. Sci., 21, 3738 .
Organisms: Corynebacterium ammoniagenes
Protein: ribF (Q59263) (cf. EC 2.7.1.26)
Substrates and products: ATP + FMN -> diphosphate + FAD
KM: 0.006 mM for FMN (wild-type, pH 7.0, 25°C); 0.009 mM for ATP (mutant F128W, pH 7.0, 25°C); 0.012 mM for FMN (mutant Y106W, pH 7.0, 25°C); 0.019 mM for ATP (mutant Y106W, pH 7.0, 25°C); 0.042 mM for FMN (mutant F62W, pH 7.0, 25°C); 0.043 mM for ATP (wild-type, pH 7.0, 25°C); 0.051 mM for ATP (mutant F62W, pH 7.0, 25°C); 0.108 mM for FMN (mutant F128W, pH 7.0, 25°C)
kcat: 0.43 s-1 for FMN (mutant F128W, pH 7.0, 25°C); 0.48 s-1 for FMN (mutant F62W, pH 7.0, 25°C); 0.6 s-1 for FMN (mutant Y106W, pH 7.0, 25°C); 0.65 s-1 for FMN (wild-type, pH 7.0, 25°C)
kcat/KM: 3 mM-1 s-1 for FMN (mutant F128W, pH 7.0, 25°C); 10 mM-1 s-1 for ATP (mutant F62W, pH 7.0, 25°C); 12 mM-1 s-1 for FMN (mutant F62W, pH 7.0, 25°C); 15 mM-1 s-1 for ATP (wild-type, pH 7.0, 25°C); 38 mM-1 s-1 for ATP (mutant Y106W, pH 7.0, 25°C); 48 mM-1 s-1 for ATP (mutant F128W, pH 7.0, 25°C); 60 mM-1 s-1 for FMN (mutant Y106W, pH 7.0, 25°C); 100 mM-1 s-1 for FMN (wild-type, pH 7.0, 25°C)
Function: physiological function (distortion of aromaticity at the FMNAT isoalloxazine binding cavity prevents FMN and FAD from correct accommodation in their binding cavity and decreases the efficiency of the FMNAT activity. The side-chains of F62, Y106 and F128 are relevant in the formation of the catalytic competent complex during FMNAT catalysis in bifunctional FAD synthase)
Variants: F128A (loss of NMNAT activity); F128K (loss of NMNAT activity); F128W (mutant retains NMNAT activity); F62A (loss of NMNAT activity); F62K (loss of NMNAT activity); F62W (mutant retains NMNAT activity); Y106A (loss of NMNAT activity); Y106K (loss of NMNAT activity); Y106W (mutant retains NMNAT activity)
Names used: ribF